Protein: OPA1 (OPA1 mitochondrial dynamin like GTPase)
Species: Homo sapiens
Database: PhosphoSitePlus regulatory sites
Protein type: Apoptosis; EC 3.6.5.5; Hydrolase; Membrane protein, integral; Mitochondrial
UniProt: O60313

Modified sites with a known effect (2):
- K926 acetylation: EDGEKKIkLLTGKRV | domain OPA1_C | function: enzymatic activity, inhibited | note: regulation of mitochondrial dynamics, morphology and function | PMID 24344202
- K931 acetylation: KIKLLTGkRVQLAED | domain OPA1_C | function: enzymatic activity, inhibited; activity, inhibited | note: acetyl-mimic at K931, which inhibits OPA1 functionK931, which inhibits OPA1 function, allows for mitochondrial fragmentation and virus production.; regulation of mitochondrial dynamics, morphology and function | PMID 24344202; 33857259
